EIF4EBP3: innate immunity interactions
Curated in InnateDB. Organism: Homo sapiens.

CDC73 interacts with EIF4EBP3 (physical association; EIF4EBP3 dna). chromatin immunoprecipitation assay, epithelial cell, embryonic kidney cell line, PMID 22297294
LEO1 interacts with EIF4EBP3 (physical association; EIF4EBP3 dna). chromatin immunoprecipitation assay, epithelial cell, embryonic kidney cell line, PMID 22297294
PAF1 interacts with EIF4EBP3 (physical association; EIF4EBP3 dna). chromatin immunoprecipitation assay, epithelial cell, embryonic kidney cell line, PMID 22297294